Pathway figure: Dissecting the Molecular Basis of the Role of the O-Mannosylation Pathway in Disease: Alpha-Dystroglycan and Forms of Muscular Dystrophy
Paper: Dissecting the Molecular Basis of the Role of the O-Mannosylation Pathway in Disease: α-Dystroglycan and Forms of Muscular Dystrophy. David Live, et al. Chembiochem. ;14(18):2392-2402. PMC3938021, S3
Text mining of the figure suggests these Homo sapiens genes: B4GALT2, POMGNT1, B3GALNT2

Caption: Schematic illustration of the initial enzyme mediated steps in the two major pathways of O-Man glycan elongation.[] Sugar residues are depicted with the symbols widely used,[] green circle Man, blue square GlcNAc, yellow circle Gal, yellow square GalNAc and pink diamond sialic acid.
